Text mining of the figure suggests these Homo sapiens genes: AR, MT-CO1, CA1

Caption: A summary schematic overview highlights the signaling pathway proposed in the present study. Note: Nox2-containing NADPH oxidase is composed of 5 subunits, the membrane anchored catalytic subunits gp91phox (Nox2) and p22phox and the cytosolic subunits p47phox, p40phox, and p67phox. It is speculated that the intracellular increase in superoxide (O2−) leads to an increase in extracellular H2O2 (, ). P, phosphorylated; AA, arachidonic acid; PKC, protein kinase C; [Ca2+]i, intracellular Ca2+ concentration.
Paper: COX-1-derived PGE2 and PGE2 type 1 receptors are vital for angiotensin II-induced formation of reactive oxygen species and Ca2+ influx in the subfornical organ. Gang Wang, et al. Am J Physiol Heart Circ Physiol. 2013 Nov 15;305(10):H1451-H1461. PMC3840259, F9
Pathway figure: A summary schematic overview highlights the signaling pathway proposed in the present study
